Caption: Bacterial modification of cholic acid leading to FXR pathway inhibition. Christensenella minuta, modifies cholic acid (CA) to 3-acetylCA. This 3-acetylCA then inhibits the farnesoid X receptor (FXR) pathway in intestinal epithelial cells
Paper: The role of gut microbiota in insulin resistance: recent progress. Hongfang Ji, et al. Front Microbiol. 2025;16(NA). PMC12332526, F2
Pathway figure: Bacterial modification of cholic acid leading to FXR pathway inhibition
